Response of heterogeneous ribonuclear proteins (hnRNP) to ionizing radiation and their involvement in DNA damage repair
Response of heterogeneous ribonuclear proteins (hnRNP) to ionizing radiation and their involvement in DNA damage repair. Benjamin Haley, et al. Int J Radiat Biol. ;85(8):643-655. PMC2785495, F3

The Moumen Lab showed that hnRNP K and p53 act as co-regulators. This figure presents a simplified view of the role of p53 in the DNA damage response pathway () alongside hnRNP K functions discovered by the Moumen lab (). a.) Following DNA damage due to IR or other insult, b.) proteins ATM and ATR induce DNA PK and CKII which phosphorylate p53 and hnRNP K. c.) Phosphorylated hnRNP K and p53 proteins bind co-dependently to p53 promoter sites resulting in transcript upregulation for a number of DDR genes. d.) P53/hnRNP K targets, p21 and 14-3-3σ halt cell cycle progression at G1 and G2 phases respectively. e.) Another p53/hnRNP K target, murine double minute ubiquitin ligase (MDM2) plays an inhibitory role by adding ubiquitin to p53 and hnRNP K resulting in their degradation.

Possible Homo sapiens genes, matched automatically to the figure's text: HNRNPK, MDM2, ATM, ATR
